Enzyme: lycopene elongase/hydratase (flavuxanthin-forming)
EC 2.5.1.149
Class: Transferases > Transferring alkyl or aryl groups, other than methyl groups > Transferring alkyl or aryl groups, other than methyl groups (only sub-subclass identified to date)
Systematic name: prenyl-diphosphate:all-trans-lycopene prenyltransferase (hydrating, flavuxanthin-forming)
Also called: crtEb (gene name); dimethylallyl-diphosphate:all-trans-lycopene dimethylallyltransferase (hydrating, flavuxanthin-forming)

Reaction:
(1) prenyl diphosphate + all-trans-lycopene + acceptor + H2O = nonaflavuxanthin + reduced electron acceptor + diphosphate
(2) prenyl diphosphate + nonaflavuxanthin + acceptor + H2O = flavuxanthin + reduced electron acceptor + diphosphate

Reactions in KEGG:
Dimethylallyl diphosphate + Lycopene + Acceptor + H2O <=> Nonaflavuxanthin + Reduced acceptor + Diphosphate (R12283)
Dimethylallyl diphosphate + Nonaflavuxanthin + Acceptor + H2O <=> Flavuxanthin + Reduced acceptor + Diphosphate (R12284)

Substrates:
prenyl diphosphate; all-trans-lycopene; acceptor; H2O; nonaflavuxanthin

Products:
nonaflavuxanthin; reduced electron acceptor; diphosphate; flavuxanthin

Comment:
The enzyme, characterized from the bacterium Corynebacterium glutamicum, is bifunctional. It catalyses the elongation of the C40 carotenoid all-trans-lycopene by attaching an isoprene unit at C-2, as well as the hydroxylation of the new isoprene unit. The enzyme acts at both ends of the substrate, forming the C50 carotenoid flavuxanthin via the C45 intermediate nonaflavuxanthin. cf. EC 2.5.1.150, lycopene elongase/hydratase (dihydrobisanhydrobacterioruberin-forming).

Orthologs:
lycopene elongase/hydratase (flavuxanthin-forming) (crtEb, K23155)

History:
EC 2.5.1.149 created 2018

References:
Krubasik P et al. Expression and functional analysis of a gene cluster involved in the synthesis of decaprenoxanthin reveals the mechanisms for C50 carotenoid formation. Eur J Biochem 268:3702-8 (2001) PMID:11432736
Heider SA et al. Carotenoid biosynthesis and overproduction in Corynebacterium glutamicum. BMC Microbiol 12:198 (2012) PMID:22963379
